RHEA:47860: a ganglioside GT1b (d18:1(4E)) + H2O = a ganglioside GD1b (d18:1(4E)) + N-acetylneuraminate

Participants:
- a ganglioside GT1b (d18:1(4E)) [α-Neu5Ac-(2→3)-β-Gal-(1→3)-β-GalNAc-(1→4)-[α-Neu5Ac-(2→8)-α-Neu5Ac-(2→3)]-β-Gal-(1→4)-β-Glc-(1↔1')-Cer(3−)]: CHEBI:78452; formula C78H127N5O47R, charge -3; SMILES *C(=O)N[C@@H](CO[C@@H]1O[C@H](CO)[C@@H](O[C@@H]2O[C@H](CO)[C@H](O[C@@H]3O[C@H](CO)[C@H](O)[C@H](O[C@@H]4O[C@H](CO)[C@H](O)[C@H](O[C@]5(C(=O)[O-])C[C@H](O)[C@@H](NC(C)=O)[C@H]([C@H](O)[C@H](O)CO)O5)[C@H]4O)[C@H]3NC(C)=O)[C@H](O[C@]3(C(=O)[O-])C[C@H](O)[C@@H](NC(C)=O)[C@H]([C@H](O)[C@@H](CO)O[C@]4(C(=O)[O-])C[C@H](O)[C@@H](NC(C)=O)[C@H]([C@H](O)[C@H](O)CO)O4)O3)[C@H]2O)[C@H](O)[C@H]1O)[C@H](O)/C=C/CCCCCCCCCCCCC
- H2O [water]: CHEBI:15377; formula H2O, charge 0; SMILES O
- a ganglioside GD1b (d18:1(4E)) [β-Gal-(1→3)-β-GalNAc-(1→4)-[α-Neu5Ac-(2→8)-α-Neu5Ac-(2→3)]-β-Gal-(1→4)-β-Glc-(1↔1')-Cer(2−)]: CHEBI:87785; formula C67H111N4O39R, charge -2; SMILES *C(=O)N[C@@H](CO[C@@H]1O[C@H](CO)[C@@H](O[C@@H]2O[C@H](CO)[C@H](O[C@@H]3O[C@H](CO)[C@H](O)[C@H](O[C@@H]4O[C@H](CO)[C@H](O)[C@H](O)[C@H]4O)[C@H]3NC(C)=O)[C@H](O[C@]3(C(=O)[O-])C[C@H](O)[C@@H](NC(C)=O)[C@H]([C@H](O)[C@@H](CO)O[C@]4(C(=O)[O-])C[C@H](O)[C@@H](NC(C)=O)[C@H]([C@H](O)[C@H](O)CO)O4)O3)[C@H]2O)[C@H](O)[C@H]1O)[C@H](O)/C=C/CCCCCCCCCCCCC
- N-acetylneuraminate: CHEBI:35418; formula C11H18NO9, charge -1; SMILES CC(=O)N[C@H]1[C@H]([C@H](O)[C@H](O)CO)OC(O)(C(=O)[O-])C[C@@H]1O
Reaction SMILES (left to right): *C(=O)N[C@@H](CO[C@@H]1O[C@H](CO)[C@@H](O[C@@H]2O[C@H](CO)[C@H](O[C@@H]3O[C@H](CO)[C@H](O)[C@H](O[C@@H]4O[C@H](CO)[C@H](O)[C@H](O[C@]5(C(=O)[O-])C[C@H](O)[C@@H](NC(C)=O)[C@]([H])([C@H](O)[C@H](O)CO)O5)[C@H]4O)[C@H]3NC(C)=O)[C@H](O[C@]3(C(=O)[O-])C[C@H](O)[C@@H](NC(C)=O)[C@]([H])([C@H](O)[C@@H](CO)O[C@]4(C(=O)[O-])C[C@H](O)[C@@H](NC(C)=O)[C@]([H])([C@H](O)[C@H](O)CO)O4)O3)[C@H]2O)[C@H](O)[C@H]1O)[C@H](O)/C=C/CCCCCCCCCCCCC.[H]O[H]>>*C(=O)N[C@@H](CO[C@@H]1O[C@H](CO)[C@@H](O[C@@H]2O[C@H](CO)[C@H](O[C@@H]3O[C@H](CO)[C@H](O)[C@H](O[C@@H]4O[C@H](CO)[C@H](O)[C@H](O)[C@H]4O)[C@H]3NC(C)=O)[C@H](O[C@]3(C(=O)[O-])C[C@H](O)[C@@H](NC(C)=O)[C@]([H])([C@H](O)[C@@H](CO)O[C@]4(C(=O)[O-])C[C@H](O)[C@@H](NC(C)=O)[C@]([H])([C@H](O)[C@H](O)CO)O4)O3)[C@H]2O)[C@H](O)[C@H]1O)[C@H](O)/C=C/CCCCCCCCCCCCC.[H][C@@]1([C@H](O)[C@H](O)CO)OC(O)(C(=O)[O-])C[C@H](O)[C@H]1NC(C)=O
Status: approved, chemically balanced.
Specific form of: a ganglioside GT1b + H2O = a ganglioside GD1b + N-acetylneuraminate (RHEA:47828)
General form of 1 reaction(s):
- ganglioside GT1b (d18:1(4E)/18:0) + H2O = ganglioside GD1b(d18:1(4E)/18:0) + N-acetylneuraminate (RHEA:48148)

Literature: PMID:12530538
